Disease: Phenylketonuria
KEGG disease H00167
Also called: Hyperphenylalaninemia
Category: Inherited metabolic disorder

Phenylketonuria (PKU) is one of the most common inborn errors of metabolism marked by a deficiency of the hepatic enzyme phenylalanine hydroxylase (PAH), leading to a toxic accumulation of phenylalanine in the blood and multiple tissues and potentially to intellectual disability, delayed speech, seizures, and behavior abnormalities. Deficiency of tetrahydrobiopterin (BH4), the cofactor of PAH, is caused by defects of the enzymes in pterin biosynthesis. Because BH4 is also a cofactor of tyrosine hydroxylase and tryptophan hydroxylase in neurotransmitter synthesis, BH4-deficient hyperphenylalaninemia is characterized by neurotransmitter deficiencies.

Genes
- (PKU) PAH (phenylalanine hydroxylase)
- (HPABH4A) PTS (6-pyruvoyltetrahydropterin synthase)
- (HPABH4B) GCH1 (GTP cyclohydrolase 1)
- (HPABH4C) QDPR (quinoid dihydropteridine reductase)
- (HPABH4D) PCBD1 (pterin-4 alpha-carbinolamine dehydratase 1)
- (HPANBH4) DNAJC12 (DnaJ heat shock protein family (Hsp40) member C12)

Pathways
- Folate biosynthesis (hsa00790)
- Phenylalanine, tyrosine and tryptophan biosynthesis (hsa00400)

Networks
- Phenylalanine and tyrosine metabolism (nt06016)

Drugs
- Pegvaliase
- Sapropterin dihydrochloride
- Sepiapterin

Subgroups
- Hyperphenylalaninemia, BH4-deficient (HPABH4)
- Mild non-BH4-deficient hyperphenylalaninemia (HPANBH4)

Classification
- Human diseases in ICD-11 classification > 05 Endocrine, nutritional or metabolic diseases > Metabolic disorders > Inborn errors of metabolism > 5C50  Inborn errors of amino acid or other organic acid metabolism
- Pathway-based classification of diseases > Amino acid metabolism > nt06016  Phenylalanine and tyrosine metabolism

Cross-references
- ICD-11: 5C50.0
- MeSH: D010661
- OMIM: 261600 261640 233910 261630 264070 617384

References
- Lindegren ML et al. A Systematic Review of BH4 (Sapropterin) for the Adjuvant Treatment of Phenylketonuria. JIMD Rep 8:109-19 (2013) doi:10.1007/8904_2012_168
- Gersting SW et al. Loss of function in phenylketonuria is caused by impaired molecular motions and conformational instability. Am J Hum Genet 83:5-17 (2008) PMID:18538294 [PKU]
- Thony B et al. Hyperphenylalaninemia due to defects in tetrahydrobiopterin metabolism: molecular characterization of mutations in 6-pyruvoyl-tetrahydropterin synthase. Am J Hum Genet 54:782-92 (1994) PMID:8178819 [HPABH4A]
- Blau N et al. A missense mutation in a patient with guanosine triphosphate cyclohydrolase I deficiency missed in the newborn screening program. J Pediatr 126:401-5 (1995) PMID:7869202 [HPABH4B]
- Howells DW et al. Insertion of an extra codon for threonine is a cause of dihydropteridine reductase deficiency. Am J Hum Genet 47:279-85 (1990) PMID:2116088 [HPABH4C]
- Citron BA et al. Mutation in the 4a-carbinolamine dehydratase gene leads to mild hyperphenylalaninemia with defective cofactor metabolism. Am J Hum Genet 53:768-74 (1993) PMID:8352282 [HPABH4D]
- Anikster Y et al. Biallelic Mutations in DNAJC12 Cause Hyperphenylalaninemia, Dystonia, and Intellectual Disability. Am J Hum Genet 100:257-266 (2017) PMID:28132689 [HPANBH4]
